MIR4285 (Homo sapiens): relations recorded in Comparative Toxicogenomics Database

MIR4285 is affected by sodium arsenite [PMID 28972549].